Regulated entity: Noncanonical PRC1
Type: complex
Organism: Homo sapiens
Identifier: SIGNOR-C151
Members: SKP1, BCOR, RNF2, PCGF1

Curated causal relations that act on it:
KDM2B (Lysine-specific demethylase 2B) up-regulates the activity of Noncanonical PRC1 (complex) by binding.
  Evidence (PMID 25533466; Mus musculus, 3T3-L1 cell): We show that FBXL10/KDM2B is an anti-adipogenic factor that is up-regulated during the early phase of 3T3-L1 preadipocyte differentiation and in adipose tissue in a diet-induced model of obesity. Interestingly, inhibition of adipogenesis does not require the JmjC demethylase domain of FBXL10, but it does require the F-box and leucine-rich repeat domains, which we show recruit a noncanonical polycomb repressive complex 1 (PRC1) containing RING1B, SKP1, PCGF1, and BCOR.

BCOR (BCL-6 corepressor) is a component of Noncanonical PRC1 (complex).
  Evidence (PMID 25533466; Mus musculus): inhibition of adipogenesis does not require the JmjC demethylase domain of FBXL10, but it does require the F-box and leucine-rich repeat domains, which we show recruit a noncanonical polycomb repressive complex 1 (PRC1) containing RING1B, SKP1, PCGF1, and BCOR.

PCGF1 (Polycomb group RING finger protein 1) is a component of Noncanonical PRC1 (complex).
  Evidence (PMID 25533466; Mus musculus): inhibition of adipogenesis does not require the JmjC demethylase domain of FBXL10, but it does require the F-box and leucine-rich repeat domains, which we show recruit a noncanonical polycomb repressive complex 1 (PRC1) containing RING1B, SKP1, PCGF1, and BCOR.

RNF2 (E3 ubiquitin-protein ligase RING2) is a component of Noncanonical PRC1 (complex).
  Evidence (PMID 25533466; Mus musculus): inhibition of adipogenesis does not require the JmjC demethylase domain of FBXL10, but it does require the F-box and leucine-rich repeat domains, which we show recruit a noncanonical polycomb repressive complex 1 (PRC1) containing RING1B, SKP1, PCGF1, and BCOR.

SKP1 (S-phase kinase-associated protein 1) is a component of Noncanonical PRC1 (complex).
  Evidence (PMID 25533466; Mus musculus): inhibition of adipogenesis does not require the JmjC demethylase domain of FBXL10, but it does require the F-box and leucine-rich repeat domains, which we show recruit a noncanonical polycomb repressive complex 1 (PRC1) containing RING1B, SKP1, PCGF1, and BCOR.